Type: chemical
Organism: Homo sapiens

Targets:
- [this chemical] up-regulates the activity of CHRM1 by chemical activation. PMID 9224827
- [this chemical] up-regulates the activity of CHRM2 by chemical activation. PMID 9224827
- [this chemical] up-regulates the activity of CHRM3 by chemical activation. PMID 9224827
- [this chemical] up-regulates the activity of CHRM4 by chemical activation. PMID 9224827

Regulator: furtrethonium
Identifier: CHEBI:134764